2-amino-3-carboxymuconate semialdehyde degradation to glutaryl-CoA

Organisms with evidence: Pseudomonas fluorescens, Homo sapiens, Geobacillus thermodenitrificans NG80-2, Pseudomonas sp. AP3, Ectopseudomonas oleovorans, Comamonas testosteroni CNB-1
Source: MetaCyc
The source copy stores no step order; order and directions below are inferred from shared metabolites.

Identifier: PWY-5652
Pathway class: Carboxylic Acid Degradation
Part of: L-tryptophan degradation XI (mammalian, via kynurenine)
Expected taxonomic range: Fungi; Metazoa

Steps:
1. 2-amino-3-carboxymuconate-6-semialdehyde + H+ => (2Z,4E)-2-amino-6-oxohexa-2,4-dienoate + CO2 (EC 4.1.1.45; AMINO-CARBOXYMUCONATE-SEMIALDEHYDE-RXN)
   enzyme: 2-amino-3-carboxymuconate 6-semialdehyde decarboxylase [Pseudomonas fluorescens], encoded by nbaD (Q83V25)
   enzyme: 2-amino 3-carboxymuconate 6-semialdehyde decarboxylase [Homo sapiens], encoded by ACMSD (Q8TDX5); activated by Fe2+, Co2+; inhibited by kynurenate, Cr3+, Cd2+, Zn2+, picolinate, quinolinate, Fe3+
   enzyme: 2-amino-3-carboxymuconate-6-semialdehyde decarboxylase [Geobacillus thermodenitrificans], encoded by nbaD (A4IT47)
2. (2Z,4E)-2-amino-6-oxohexa-2,4-dienoate + NAD+ + H2O => (2Z,4E)-2-aminomuconate + NADH + 2 H+ (EC 1.2.1.32; 1.2.1.32-RXN)
   enzyme: 2-aminomuconic 6-semialdehyde dehydrogenase [Pseudomonas sp. AP3], encoded by amnC (Q9KWS5); inhibited by p-chloromercuribenzoate, Hg2+, Ag+
   enzyme: 2-aminomuconate semialdehyde dehydrogenase, gene not recorded
   enzyme: 2-aminomucoate semialdehyde dehydrogenase [Pseudomonas oleovorans], encoded by amnC (O68391)
   enzyme: 2-aminomuconate semialdehyde dehydrogenase [Comamonas testosteroni], encoded by cnbD (Q38M39)
   enzyme: 2-aminomuconate 6-semialdehyde dehydrogenase [Pseudomonas fluorescens], encoded by nbaE (Q83V33)
   enzyme: 2-aminomuconate-semialdehyde dehydrogenase, gene not recorded; inhibited by p-chloromercuribenzoate, Co2+, Hg2+, Cu2+, Ni2+
   enzyme: 2-aminomuconate 6-semialdehyde dehydrogenase [Homo sapiens], encoded by ALDH8A1 (Q9H2A2); located in cytoplasm
3. H2O + (2Z,4E)-2-aminomuconate => (3E)-2-oxohex-3-enedioate + ammonium (EC 3.5.99.5; 3.5.99.5-RXN)
   enzyme: 2-aminomuconate deaminase [Pseudomonas fluorescens], encoded by nbaF (Q83V27)
   enzyme: 2-aminomuconate deaminase [Pseudomonas sp. AP3], encoded by amnD (Q9KWS2); inhibited by Pb2+, Cu2+, Hg2+
   enzyme: 2-aminomuconate deaminase [Pseudomonas oleovorans], encoded by P81593
   enzyme: 2-aminomuconate deaminase, gene not recorded (protein 2-aminomuconate deaminase subunit)
4. (3E)-2-oxohex-3-enedioate + NADH + H+ => 2-oxoadipate + NAD+ (EC 1.1.1.-; 2-AMINOMUCONATE-REDUCTASE-RXN)
   no enzyme is linked to this step in the database
5. 2-oxoadipate + NAD+ + coenzyme A => CO2 + NADH + glutaryl-CoA (EC 1.2.1.105; 2-KETO-ADIPATE-DEHYDROG-RXN)
   enzyme: 2-oxoadipate dehydrogenase [Homo sapiens], encoded by DHTKD1 (Q96HY7)

Genes (10): nbaD, ACMSD, amnC, cnbD, nbaE, ALDH8A1, nbaF, amnD, P81593, DHTKD1
